Organism: Petunia hybrida (Petunia)

Member: Glycerol-3-phosphate acyltransferase RAM2, gene RAM2, UniProt A0A0M4FCN7, EC 2.3.1.15
  sn-glycerol 3-phosphate + an acyl-CoA = a 1-acyl-sn-glycero-3-phosphate + CoA [RHEA:15325]
  Location: Membrane; Multi-pass membrane protein
  Function: Involved in the production of cutin monomers (By similarity). Esterifies acyl-group from acyl-ACP to the sn-2 position of glycerol-3-phosphate, a step in cutin biosynthesis (By similarity). Required for colonization of the root by mycorrhizal fungi, and appropriate hyphopodia and arbuscule formation (PubMed:25971550). Cutin monomers act as plant signals that promote colonization by arbuscular mycorrhizal fungi (By similarity). This signaling function has been recruited by pathogenic oomycetes to facilitate appressoria formation and their own invasion (By similarity).
  Evidence for the pathway: curator inference

Pathway: glycerolipid metabolism (lipid metabolism) in Petunia hybrida (Petunia).
